Regulator: SLC9A5
Type: protein
Organism: Homo sapiens
Identifier: Q14940
Protein name: Sodium/hydrogen exchanger 5

Targets:
SLC9A5 up-regulates the quantity of sodium(1+) (chemical) by relocalization. PMID 31507243
SLC9A5 down-regulates the quantity of hydron (chemical) by relocalization. PMID 31507243